ascorbate PTS system EIIB component
KEGG ortholog K02822
Symbol: ulaB, sgaB
EC: 2.7.1.194

## Reactions catalysed
- Protein N(pi)-phospho-L-histidine + Ascorbate <=> Protein histidine + L-Ascorbate 6-phosphate (R07671)

## Pathways
- Ascorbate and aldarate metabolism (map00053)
- Metabolic pathways (map01100)
- Microbial metabolism in diverse environments (map01120)
- Phosphotransferase system (PTS) (map02060)

## Modules
- Ascorbate degradation, ascorbate => D-xylulose-5P (M00550)

## Functional classification
- KEGG Orthology (KO) > Brite Hierarchies > Protein families: signaling and cellular processes > Transporters
- Enzymes > 2. Transferases > 2.7  Transferring phosphorus-containing groups > 2.7.1  Phosphotransferases with an alcohol group as acceptor > 2.7.1.194  protein-Npi-phosphohistidine---L-ascorbate phosphotransferase
- Transporters > Phosphotransferase system (PTS) > Enzyme II > Ascorbate-specific II component

## Genes in model organisms
- Escherichia coli K-12 MG1655: ulaB

## Cross-references
- COG: COG3414
- GO: 0008982 0090585
- TC: 4.A.7.1

## References
- Zhang Z et al. The ascorbate transporter of Escherichia coli. J Bacteriol 185:2243-50 (2003) doi:10.1128/JB.185.7.2243-2250.2003
